GlnR regulon
Geobacillus kaustophilus HTA426, RegPrecise 3

Biological process: Nitrogen assimilation
Effector: Feedback-inhibited GlnA, glutamine synthetase
Regulator family: MerR
Regulator locus tag: GK1326
Regulog: GlnR - Bacillales
Regulator type: Transcription factor
Regulation mode: repressor
Size: 16 genes in 3 operons
Method: comparative genomics reconstruction; positions are relative to the first gene's start codon

Regulated operons:
- glnR-glnA. Site: TTGTGAGGAAACATCACGT at -82 (score 4.5). Genes: glnR (GK1326): Transcriptional regulator of nitrogen excess response, MerR family; glnA (GK1327): Glutamine synthetase type I (EC 6.3.1.2).
- tnrA. Sites: ATGTTAATTTTATTTACAA at -87 (score 4.8); ACGTTAGAAAATATAACGT at -34 (score 4.7). Genes: tnrA (GK1860): Transcriptional regulator of nitrogen assimilation, MerR family.
- utrA-urtB-urtC-urtD-urtE-ureA-ureB-ureC-ureE-ureF-ureG-ureD-ureH. Sites: GTGATAATAAATATAACAA at -225 (score 4.3); ATGTAATAAAATGTGACAA at -202 (score 5.1). Genes: utrA (GK1937): Urea ABC transporter, urea binding protein; urtB (GK1936): Urea ABC transporter, permease protein UrtB; urtC (GK1935): Urea ABC transporter, permease protein UrtC; urtD (GK1934): Urea ABC transporter, ATPase protein UrtD; urtE (GK1933): Urea ABC transporter, ATPase protein UrtE; ureA (GK1932): Urease gamma subunit (EC 3.5.1.5); ureB (GK1931): Urease beta subunit (EC 3.5.1.5); ureC (GK1930): Urease alpha subunit (EC 3.5.1.5); ureE (GK1929): Urease accessory protein UreE; ureF (GK1928): Urease accessory protein UreF; ureG (GK1927): Urease accessory protein UreG; ureD (GK1926): Urease accessory protein UreD; ureH (GK1925): Urease accessory protein.
